Golgi apparatus;Plasma membrane
Organism: Homo sapiens
Source: HPA subcellular, main location

Members (27):
- ABCA7, AJM1, AMIGO2, APLP1, ASAP1, ASIC1, B2M, CAVIN4, CD40LG, CDH15, CLCN5, CLDN20, CLIP2, CNKSR2, COG3, CWH43, EGFR, HMOX1, HPS3, IFITM1, JAG1, KEL, MICB, RAB27B, SLC5A1, TLR4, VAMP8